Caption: Schematic of isoprenoid to carotenoid biosynthesis pathway in various organisms. The isoprenoid precursors are synthesized via the 2-Cmethyl-d-erythritol 4-phosphate (MEP) pathway in plastids of higher plants, apicomplexa and many proteobacteria and via mevalonic acid (MVA) pathway in animals, fungi and certain bacteria. Though different at many steps, the enzyme Phytoene synthase (PSY), catalyzing the first commited step of isoprenoid to carotenoid biosynthesis pathway is common in most organisms. PSY acts at the condensation of two molecules of GGPP to form the phytoene, the first commited step of the carotenoid pathway. Names of compounds and pathways are highlighted in black and of enzymes in red. Abbreviations: IPP isopentenyl diphosphate, DMAP dimethylallyl diphosphate, GGPP geranylgeranyl-pyrophosphate, GGPS geranylgeranyl diphosphate synthase, PPPP prephytoene diphosphate, PSY phytoene synthase. (Color figure online)
Paper: Structural insights into a key carotenogenesis related enzyme phytoene synthase of P. falciparum: a novel drug target for malaria. Shalini Agarwal, et al. Syst Synth Biol. 2015 Dec;9(Suppl 1):27-37. PMC4688404, F1
Pathway figure: Schematic of isoprenoid to carotenoid biosynthesis pathway in various organisms
